A lipid-related gene of Mus musculus (LIPID MAPS Proteome Database).

EC Number: 2.1.1.-
Enzyme Regulation: Inhibited by N-ethylmaleimide and high concentrations of zinc chloride. {ECO:0000250}.
Function: Methylates (mono and asymmetric dimethylation) the guanidino nitrogens of arginyl residues in some proteins. {ECO:0000250}.
Similarity: Belongs to the class I-like SAM-binding methyltransferase superfamily. Protein arginine N- methyltransferase family. {ECO:0000255 PROSITE-ProRule:PRU01015}.
Similarity: Contains 1 C2H2-type zinc finger. {ECO:0000305}.
Similarity: Contains 1 SAM-dependent MTase PRMT-type domain. {ECO:0000255 PROSITE-ProRule:PRU01015}.
Subcellular Location: Cytoplasm {ECO:0000250}.
Subunit: Monomer or homodimer (By similarity). Interacts with EPB41L3; this inhibits methylation of target proteins. Interacts with the 40S ribosomal protein RPS2 (By similarity). {ECO:0000250}.
GO function: histone-arginine N-methyltransferase activity (IBA); metal ion binding (IEA); modified amino acid binding (IEA); protein-arginine omega-N asymmetric methyltransferase activity (IBA)
GO process: histone arginine methylation (IBA); negative regulation of protein ubiquitination (IEA); peptidyl-arginine methylation, to asymmetrical-dimethyl arginine (IBA); protein methylation (IMP); regulation of transcription, DNA-templated (IBA)
GO component: cytosol (IDA)
Domains: Protein arginine N-methyltransferase; Ribosomal L11 methyltransferase, PrmA; S-adenosyl-L-methionine-dependent methyltransferase; Zinc finger, C2H2-like

Name of this entry: Prmt3, protein arginine N-methyltransferase 3 (Mus musculus).